CREBZF: pathway-derived functional interactions
Reactome functional interaction network. Organism: Homo sapiens.

- CREBZF is acted on by [expression control] BRCA1.